Candidate Homo sapiens genes, from OCR of the figure and alias matching: ACO1

Caption: Schematic representation of some root mechanisms putatively involved in osmotic stress tolerance of Eurosis. Red and green arrows indicate gene regulation under osmotic treatment in Eurosis and Loto, respectively. Grey arrows indicate enzymatic steps in the lignin biosynthetic pathway
Paper: Comparative Leaf and Root Transcriptomic Analysis of two Rice Japonica Cultivars Reveals Major Differences in the Root Early Response to Osmotic Stress. Elena Baldoni, et al. Rice (N Y). 2016;9:25. PMC4877341, F8
Pathway figure: Schematic representation of some root mechanisms putatively involved in osmotic stress tolerance of Eurosis
